# MYOF
Type: protein
Organism: Homo sapiens
Identifier: Q9NZM1
Protein name: Myoferlin

Curated causal relations that act on it:
1. NFATC2 (Nuclear factor of activated T-cells, cytoplasmic 2) up-regulates MYOF by transcriptional regulation (indirect).
  Evidence (PMID 23612709; Homo sapiens): Activated NFATc2 stimulates myoblast fusion through the increased production of IL-4 and myoferlin
2. NFATC2 (Nuclear factor of activated T-cells, cytoplasmic 2) increases the expression of MYOF by transcriptional regulation (indirect).
  Evidence (PMID 23612709; Homo sapiens, skeletal muscle): Activated NFATc2 stimulates myoblast fusion through the increased production of IL-4 and myoferlin